phosph pease (part 2 of 2)

Organism: Plasmodium falciparum 3D7
Source: Malaria Parasite Metabolic Pathways (MPMP)

Proteins in the map (part 2 of 2):
- PF3D7_0617900: histone H3 variant
- PF3D7_0610400: histone H3
- PF3D7_0811500
- PF3D7_0501400: interspersed repeat antigen
- PF3D7_0511300
- PF3D7_1361900: proliferating cell nuclear antigen 1
- PF3D7_0711400
- PF3D7_1023900
- PF3D7_1136300: tudor staphylococcal nuclease
- PF3D7_1246200: actin I
- PF3D7_1422800: actin-related protein ARP4
- PF3D7_1133400: apical membrane antigen 1
- PF3D7_0623100: nuclear polyadenylated rna-binding protein nab2
- PF3D7_0302500
- PF3D7_0935800: cytoadherence linked asexual protein 9
- PF3D7_1145400: dynamin-like protein
- PF3D7_1434500
- PF3D7_0803200: filament assembling protein, putative
- PF3D7_1025000
- PF3D7_1219000: formin 2
- PF3D7_1222700: glideosome-associated protein 45
- PF3D7_1035300: glutamate-rich protein GLURP
- PF3D7_1016300: glycophorin binding protein
- PF3D7_0907200: GTPase-activating protein, putative
- PF3D7_1442900
- PF3D7_0905400
- PF3D7_1245100: kinesin-13, putative
- PF3D7_1003600: inner membrane complex protein 1c, putative
- PF3D7_0304100
- PF3D7_0525800
- PF3D7_0930300: merozoite surface protein 1
- PF3D7_1334300: MSP7-like protein
- PF3D7_1334500: MSP7-like protein
- PF3D7_1342600: myosin A
- PF3D7_0503600
- PF3D7_0613900
- PF3D7_0508000: 6-cysteine protein
- PF3D7_1007200: rho GTPase-activating protein, putative
- PF3D7_1114100: rhomboid protease ROM1
- PF3D7_0506900: rhomboid protease ROM4
- PF3D7_0929400: high molecular weight rhoptry protein 2
- PF3D7_1452000: rhoptry neck protein 2
- PF3D7_1116000
- PF3D7_1366400: rhoptry protein RHOP148
- PF3D7_0613300: rhoptry protein ROP14
- PF3D7_1466900
- PF3D7_0707300: rhoptry-associated membrane antigen
- PF3D7_1410400: rhoptry-associated protein 1
- PF3D7_0501600
- PF3D7_1416100: protein SEY1, putative
- PF3D7_0207600: serine repeat antigen 5
- PF3D7_1008700: tubulin beta chain
- PF3D7_0906910
- PF3D7_1315900: exportin-T, putative
- PF3D7_0812400: karyopherin alpha
- PF3D7_0316700
- PF3D7_0408300
- PF3D7_0606500: polypyrimidine tract binding protein, putative
- PF3D7_0627700: transportin
- PF3D7_0910100: exportin-T
- PF3D7_0818200: 14-3-3 protein
- PF3D7_1130400: 26S protease regulatory subunit 6A, putative
- PF3D7_1129200: 26S proteasome regulatory subunit RPN7, putative
- PF3D7_0912900: 26S proteasome regulatory subunit RPN8, putative
- PF3D7_1466300: 26S proteasome regulatory subunit RPN2, putative
- PF3D7_1233600: asparagine and aspartate rich protein 1
- PF3D7_1414500: atypical protein kinase, ABC-1 family, putative
- PF3D7_1475600: bromodomain protein 4, putative, bdp4
- PF3D7_0110500: bromodomain protein 3, putative; bdp3
- PF3D7_1212900: bromodomain protein 2, putative
- PF3D7_0217500: Calcium-dependent protein kinases; CDPK1
- PF3D7_0610600: calcium-dependent protein kinase 2
- PF3D7_1123100: calcium-dependent protein kinase 7
- PF3D7_1434200: calmodulin
- PF3D7_1362400: calpain
- PF3D7_1136500: casein kinase 1
- PF3D7_0417800
- PF3D7_0415300: cdc2-related protein kinase 3
- PF3D7_0317200: cdc2-related protein kinase 4
- PF3D7_0512300
- PF3D7_1436600: cGMP-dependent protein kinase
- PF3D7_0605500: cyclin dependent kinase binding protein, putative
- PF3D7_0528700: peptidyl-prolyl cis-trans isomerase
- PF3D7_0823800: DnaJ protein, putative
- PF3D7_1002800: DnaJ protein, putative
- PF3D7_1473200: DnaJ protein, putative
- PF3D7_0523400: DnaJ protein, putative
- PF3D7_0826100: HECT-like E3 ubiquitin ligase, putative
- PF3D7_0707700: E3 ubiquitin-protein ligase, putative
- PF3D7_0316900: E3 ubiquitin-protein ligase, putative
- PF3D7_0517400: FACT complex subunit SPT16, putative
- PF3D7_0708800
- PF3D7_1015600: heat shock protein 60
- PF3D7_0818900: PfHsp70-1
- PF3D7_0917900: PfHsp70-2
- PF3D7_0708500: heat shock protein 86 family protein
- PF3D7_0708400: heat shock protein 90
- PF3D7_0628100: hect domain-containing protein 1, putative
- PF3D7_1343700: kelch protein K13
- PF3D7_0203000: repetitive organellar protein, putative
- PF3D7_1305600: site-2 protease s2p, putative
- PF3D7_1438400: metacaspase-2
- PF3D7_1228300: NIMA related kinase 1
- PF3D7_0507700: nuclear protein localization protein 4, putative
- PF3D7_1031400
- PF3D7_0528400
- PF3D7_0609800: palmitoyltransferase, putative
- PF3D7_0924000: patatin-like phospholipase, putative
- PF3D7_1303800: conserved Plasmodium protein, unknown function
- PF3D7_0930600: peptidyl-prolyl cis-trans isomerase
- PF3D7_1356400: phosphatase 2A regulatory subunit-related protein, putative
- PF3D7_1464600: serine/threonine protein phosphatase uis2, putative
- PF3D7_0209100: patatin-like phospholipase 1; PNPLA1
- PF3D7_1416900: prefoldin subunit 2, putative
- PF3D7_1428300: proliferation-associated protein 2g4, putative
- PF3D7_1338100
- PF3D7_0727400: proteasome subunit alpha type-5, putative
- PF3D7_1353800: proteasome subunit alpha type-4, putative
- PF3D7_0821100: protein kinase 1
- PF3D7_0628200: eukaryotic translation initiation factor 2-alpha kinase
- PF3D7_1428500: protein kinase, putative
- PF3D7_0926100: protein kinase, putative
- PF3D7_0309000: dual specificity protein phosphatase
- PF3D7_1138500: protein phosphatase 2C protein phosphatase PPM2
- PF3D7_1309200
- PF3D7_0810300: protein phosphatase PPM5, putative
- PF3D7_1012700: NLI interacting factor-like phosphatase, putative
- PF3D7_1135100: protein phosphatase PPM8, putative
- PF3D7_1249300: protein phosphatase PPM4, putative
- PF3D7_1466100: protein phosphatase containing kelch-like domains
- PF3D7_1113100: protein tyrosine phosphatase
- PF3D7_0826700: receptor for activated c kinase
- PF3D7_1149200: ring-infected erythrocyte surface antigen
- PF3D7_1318800: translocation protein SEC63
- PF3D7_1233900: sentrin-specific protease 1
- PF3D7_0801700: sentrin-specific protease 2, putative
- PF3D7_1148000: serine/threonine protein kinase, putative
- PF3D7_1116100
- PF3D7_1445400: protein serine/threonine kinase-1
- PF3D7_1349300
- PF3D7_0805700: serine/threonine protein kinase, FIKK family
- PF3D7_0424500: serine/threonine protein kinase, FIKK family
- PF3D7_0902200: serine/threonine protein kinase, FIKK family
- PF3D7_1356800: serine/threonine protein kinase ark3, putative
- PF3D7_1121900: 3-phosphoinositide-dependent protein kinase 1
- PF3D7_1441300: serine/threonine protein kinase, putative
- PF3D7_1443000: serine/threonine protein kinase
- PF3D7_1450000: serine/threonine protein kinase, putative
- PF3D7_0302100: serine/threonine protein kinase
- PF3D7_1247500: serine/threonine protein kinase, putative
- PF3D7_0928800: serine/threonine protein kinase, putative
- PF3D7_1145200: serine/threonine protein kinase, putative
- PF3D7_1423300: serine/threonine protein phosphatase 7
- PF3D7_1018200: serine/threonine protein phosphatase 8, putative
- PF3D7_1304500: small heat shock protein, putative
- PF3D7_1414800: small nuclear ribonucleoprotein-associated protein B, putative
- PF3D7_0505800: small ubiquitin-related modifier
- PF3D7_1136900: subtilisin-like protease 2
- PF3D7_0907700
- PF3D7_1360700: E3 SUMO-protein ligase PIAS, putative
- PF3D7_1241900: tetratricopeptide repeat protein, putative
- PF3D7_0631000: tetratricopeptide repeat protein, putative
- PF3D7_0623800: tyrosine kinase-like protein, putative
- PF3D7_0516700: ubiquitin carboxyl-terminal hydrolase 2, putative
- PF3D7_0413900: ubiquitin carboxyl-terminal hydrolase 13, putative
- PF3D7_0726500
- PF3D7_0104300: ubiquitin carboxyl-terminal hydrolase 1, putative
- PF3D7_0305700: ubiquitin-conjugating enzyme mms2, putative
- PF3D7_0826500
- PF3D7_1113400: ubiquitin domain-containing protein DSK2, putative
- PF3D7_0808300
- PF3D7_0904600
- PF3D7_0704600: HECT-type E3 ubiquitin ligase UT
- PF3D7_1225800: ubiquitin-activating enzyme E1
- PF3D7_1313000: ubiquitin-like protein nedd8 Get5
- PF3D7_0922100: ubiquitin-like protein, putative
- PF3D7_0420000: zinc finger protein, putative
- PF3D7_0904100: AP-4 complex subunit epsilon, putative
- PF3D7_1440700
- PF3D7_1218300: AP-2 complex subunit mu
- PF3D7_1244600: ADP-ribosylation factor GTPase-activating protein 1, arfgap1
- PF3D7_0526200: ADP-ribosylation factor GTPase-activating protein 2
- PF3D7_0617100: AP-2 complex subunit alpha, putative
- PF3D7_0613500: AP-3 complex subunit beta, putative
- PF3D7_0730200: AP-4 complex subunit beta, putative
- PF3D7_0528100
- PF3D7_0905900: coatomer subunit beta, putative
- PF3D7_1121600: parasitophorous vacuole membrane antigen QF 116 exported protein 1 circumsporozoite-related antigen
- PF3D7_1219100: clathrin heavy chain, putative
- PF3D7_1311400: AP-1 complex subunit mu-1
- PF3D7_1145100: coatomer subunit gamma, putative
- PF3D7_1429800: coatamer beta subunit, putative
- PF3D7_0606700: coatomer alpha subunit, putative
- PF3D7_1134800: coatomer subunit delta
- PF3D7_0415400
- PF3D7_0906100: vacuolar protein sorting-associated protein 46, putative
- PF3D7_1001500: early transcribed membrane protein 10., ETRAMP10.1
- PF3D7_1033200
- PF3D7_0202500: early transcribed membrane protein 2
- PF3D7_0423700: early transcribed membrane protein 4
- PF3D7_0532100
- PF3D7_0730900: EMP1-trafficking protein
- PF3D7_1302000: EMP1-trafficking protein
- PF3D7_1108600: endoplasmic reticulum-resident calcium binding protein
- PF3D7_1243500: vacuolar protein-sorting-associated protein 32, putative
- PF3D7_0412700: erythrocyte membrane protein 1, PfEMP1
- PF3D7_1344300: zinc finger protein, putative
- PF3D7_0703500: erythrocyte membrane-associated antigen
- PF3D7_0422200
- PF3D7_0718100: exported serine/threonine protein kinase
- PF3D7_1455500: AP-1 complex subunit gamma, putative
- PF3D7_0804900: GTPase-activating protein, putative
- PF3D7_0202000
- PF3D7_0500800
- PF3D7_1353200: membrane associated histidine-rich protein 2
- PF3D7_0303000: N-ethylmaleimide-sensitive fusion protein
- PF3D7_1039700: Pfmc-2TM Maurer's cleft two transmembrane protein
- PF3D7_0114100: Pfmc-2TM Maurer's cleft two transmembrane protein
- PF3D7_0807300: ras-related protein Rab-18
- PF3D7_1001000: chondroitin sulfate a ligand; plasmodium exported protein (hyp12)
- PF3D7_0702500: Plasmodium exported protein, unknown function
- PF3D7_1478600: EMP1-trafficking protein
- PF3D7_1002000
- PF3D7_1201000: Plasmodium exported protein (PHISTb), unknown function
- PF3D7_0731300: Plasmodium exported protein (PHISTb), unknown function
- PF3D7_0831000: Plasmodium exported protein (PHISTb), unknown function gametocyte exported protein 9
- PF3D7_1401600: Plasmodium exported protein (PHISTb), unknown function; MEC domain-containing protein
- PF3D7_1476300: Plasmodium exported protein (PHISTb), unknown function
- PF3D7_0401800: Plasmodium exported protein (PHISTb), unknown function
- PF3D7_0402100
- PF3D7_0424600: plasmodium exported protein (phistb)
- PF3D7_0532300: Plasmodium exported protein (PHISTb), unknown function
- PF3D7_0801000: Plasmodium exported protein PHISTc
- PF3D7_0936800: Plasmodium exported protein (PHISTc), unknown function
- PF3D7_0726100: Plasmodium exported protein, unknown function
- PF3D7_1353100: Plasmodium exported protein, unknown function
- PF3D7_0113200
- PF3D7_0301700: Plasmodium exported protein, unknown function
- PF3D7_1230700: protein transport protein SEC13
- PF3D7_0214100: protein transport protein SEC31
- PF3D7_0903200
- PF3D7_1011800: PRE-binding protein
- PF3D7_0513800: ras-related protein Rab-1A
- PF3D7_1231100: ras-related protein Rab-2
- PF3D7_0512600: ras-related protein Rab-1B
- PF3D7_0324800: rifin
- PF3D7_0935900: ring-exported protein 1
- PF3D7_0935200
- PF3D7_1034000: Sec1 family protein, putative, SLY1
- PF3D7_1361100: protein transport protein Sec24A
- PF3D7_0405100: protein transport protein Sec24B, putative
- PF3D7_1320600: ras-related protein Rab-11A
- PF3D7_1452500: syntaxin-6, putative
- PF3D7_1451800: sortilin
- PF3D7_1420700: surface protein P113
- PF3D7_1104100: syntaxin, Qa-SNARE family
- PF3D7_0618700: trafficking protein particle complex subunit 6A, putative
- PF3D7_0830500: tryptophan/threonine-rich antigen sporozoite and liver stage tryptophan-rich protein, putative
- PF3D7_0216400: vacuolar protein sorting-associated protein 45, putative
- PF3D7_0815800: vacuolar protein sorting-associated protein 9, putative
- PF3D7_1200600: erythrocyte membrane protein 1, PfEMP1
- PF3D7_1439800: vesicle-associated membrane protein, putative
- PF3D7_1229100: multidrug resistance-associated protein 2, MRP2
- PF3D7_1434000: CCR4-associated factor 16, putative
- PF3D7_0319700
- PF3D7_1036800: acetyl-CoA transporter, putative, ACT
- PF3D7_1037300: ADP, ATP carrier protein 1, aac1
- PF3D7_0629500: amino acid transporter aat1
- PF3D7_1231400: membrane protein icm1
- PF3D7_1219600: phospholipid-transporting ATPase 2
- PF3D7_0106300: calcium-transporting ATPase, ATP6
- PF3D7_0504000: cation transporting P-ATPase, ATPase3
- PF3D7_0603500: cation/H+ antiporter CAX
- PF3D7_0709000: chloroquine resistance transporter
- PF3D7_0904900: copper-transporting ATPase
- PF3D7_1304200: CorA-like Mg2+ transporter protein, putative, MIT2
- PF3D7_0715800: drug/metabolite transporter dmt1, putative, DMT1
- PF3D7_1116500: folate transporter 2 FT2
- PF3D7_0316600
- PF3D7_1223700: vacuolar iron transporter. VIT
- PF3D7_0107500: Niemann-Pick type c1-related protein
- PF3D7_1428200: major facilitator superfamily domain-containing protein, putative, MFS5
- PF3D7_0515700: glideosome-associated protein 40, putative
- PF3D7_0926400: monocarboxylate transporter, putative
- PF3D7_0523000
- PF3D7_1447900: multidrug resistance protein 2, MDR2
- PF3D7_0112200
- PF3D7_1340900: sodium-dependent phosphate transporter, PiT
- PF3D7_1211900: non-SERCA-type Ca2+ -transporting P-ATPase, ATP4
- PF3D7_0104800: apicomplexan amino acid transporter apiat8, putative
- PF3D7_1347200: nucleoside transporter 1, NT1
- PF3D7_0824400: nucleoside transporter 2, NT2
- PF3D7_0103200
- PF3D7_0614300: major facilitator superfamily-related transporter, MFR1
- PF3D7_1223400: phospholipid-transporting ATPase, putative
- PF3D7_1227200: potassium channel K1
- PF3D7_0319000: p4-type atpase atp7, putative
- PF3D7_1303500
- PF3D7_1129900: apicomplexan amino acid transporter apiat4
- PF3D7_0312500: apicomplexan amino acid transporter apiat10
- PF3D7_0914700: apicomplexan amino acid transporter apiat2, putative
- PF3D7_1203400: major facilitator superfamily domain-containing protein, MFS4
- PF3D7_1218400: triose or hexose phosphate/phosphate translocator, putative
- PF3D7_0508300
- PF3D7_1113300: UDP-galactose transporter, putative, UGT
- PF3D7_1341900: V-type proton ATPase subunit D, putative
- PF3D7_1323200: V-type proton ATPase subunit G, putative
- PF3D7_0406100: V-type proton ATPase subunit B
- PF3D7_0806800: v-type proton atpase subunit a, putative
- PF3D7_0106100
- PF3D7_0715900: zinc transporter, putative
- PF3D7_0609100
- PF3D7_0207100
- PF3D7_1441600: acid cluster protein 33 homologue, putative
- PF3D7_0627100
- PF3D7_1149000
- PF3D7_0817300: conserved Plasmodium protein, unknown function, asparagine-rich antigen
- PF3D7_1110400: RNA-binding protein, putative
- PF3D7_0105700: asparagine-rich antigen Pfa35-2
- PF3D7_1231800
- PF3D7_0820500: protein transport protein YIF1, putative
- PF3D7_0709400: Cg7 protein
- PF3D7_1021900: PHAX domain-containing protein
- PF3D7_1251200: coronin
- PF3D7_0909700: FHA domain protein, putative
- PF3D7_1307800: centrosomal protein cep170, putative
- PF3D7_0113000: glutamic acid-rich protein
- PF3D7_1125800: kelch domain-containing protein, putative
- PF3D7_1344100
- PF3D7_0612200: leucine-rich repeat protein
- PF3D7_1361200: conserved Plasmodium protein, unknown function
- PF3D7_0216600
- PF3D7_0309300: N2227-like protein, putative
- PF3D7_0109000: photosensitized INA-labeled protein PHIL1
- PF3D7_1306800: RED-like protein, putative
- PF3D7_0415800: phil1-interacting candidate pic3
- PF3D7_0826300: SPRY domain, putative
- PF3D7_0919800: TLD domain-containing protein
- PF3D7_0318700: conserved plasmodium protein, unknown function
- PF3D7_1033500: WD repeat-containing protein 70, putative
- PF3D7_1004300: E3 ubiquitin-protein ligase, putative
